ginsenoside Rb1
Mus musculus, Comparative Toxicogenomics Database, MeSH C442759

Ginsenoside Rb1 results in increased expression of mRNA:
- Map2 (PMID 24599032)

Ginsenoside Rb1 affects the localization of protein:
- Nfe2l2 (PMID 25422538)

Ginsenoside Rb1 results in decreased susceptibility to protein:
- Tnfsf11 (PMID 22386813)

Interactions in context:
- ginsenoside Rb1 inhibits the reaction [alpha-Chlorohydrin results in increased cleavage of CASP1 protein] (PMID 38373586)
- ginsenoside Rb1 inhibits the reaction [TNFSF11 protein results in increased expression of FOS mRNA] (PMID 22386813)
- ginsenoside Rb1 inhibits the reaction [alpha-Chlorohydrin results in increased cleavage of GSDMD protein] (PMID 38373586)
- [astragaloside A co-treated with ginsenoside Rg1 co-treated with ginsenoside Rb1 co-treated with notoginsenoside R1] results in increased expression of HMOX1 mRNA (PMID 25422538)
- [astragaloside A co-treated with ginsenoside Rg1 co-treated with ginsenoside Rb1 co-treated with notoginsenoside R1] results in increased expression of HMOX1 protein (PMID 25422538)
- ginsenoside Rb1 inhibits the reaction [alpha-Chlorohydrin results in increased expression of and results in increased secretion of IL18 protein] (PMID 38373586)
- ginsenoside Rb1 inhibits the reaction [alpha-Chlorohydrin results in increased expression of and results in increased secretion of IL1B protein] (PMID 38373586)
- Chloroquine inhibits the reaction [ginsenoside Rb1 inhibits the reaction [alpha-Chlorohydrin results in increased secretion of LDHA protein]] (PMID 38373586)
- ginsenoside Rb1 inhibits the reaction [alpha-Chlorohydrin results in increased secretion of LDHA protein] (PMID 38373586)
- ginsenoside Rb1 promotes the reaction [alpha-Chlorohydrin results in increased lipidation of and results in increased localization of MAP1LC3B protein] (PMID 38373586)
- ginsenoside Rb1 inhibits the reaction [TNFSF11 protein results in increased expression of NFATC1 mRNA] (PMID 22386813)
- [astragaloside A co-treated with ginsenoside Rg1 co-treated with ginsenoside Rb1 co-treated with notoginsenoside R1] affects the localization of NFE2L2 protein (PMID 25422538)
- ginsenoside Rb1 inhibits the reaction [alpha-Chlorohydrin results in increased expression of NLRP3 protein] (PMID 38373586)
- ginsenoside Rb1 inhibits the reaction [alpha-Chlorohydrin results in decreased expression of PARK protein] (PMID 38373586)
- ginsenoside Rb1 inhibits the reaction [alpha-Chlorohydrin results in decreased expression of PINK1 protein] (PMID 38373586)
- ginsenoside Rb1 inhibits the reaction [TNFSF11 protein affects the localization of RELA protein] (PMID 22386813)
- ginsenoside Rb1 inhibits the reaction [alpha-Chlorohydrin results in decreased expression of and affects the localization of TFEB protein] (PMID 38373586)
- ginsenoside Rb1 inhibits the reaction [TNFSF11 protein results in increased expression of TNF mRNA] (PMID 22386813)

Effects on cell and tissue processes:
- ginsenoside Rb1 results in increased glucose homeostasis, in Blood (PMID 24749347)
- [ginsenoside Rb1 results in increased glucose homeostasis] which results in decreased abundance of Blood Glucose, in Blood (PMID 24749347)
- [astragaloside A co-treated with ginsenoside Rg1 co-treated with ginsenoside Rb1 co-treated with notoginsenoside R1] affects glutathione metabolic process, in Brain (PMID 25422538)
- [[astragaloside A co-treated with ginsenoside Rg1 co-treated with ginsenoside Rb1 co-treated with notoginsenoside R1] affects glutathione metabolic process] which results in increased abundance of Glutathione, in Brain (PMID 25422538)
- [astragaloside A co-treated with ginsenoside Rg1 co-treated with ginsenoside Rb1 co-treated with notoginsenoside R1] results in decreased lipid oxidation, in Brain (PMID 25422538)
- ginsenoside Rb1 inhibits the reaction [alpha-Chlorohydrin results in increased negative regulation of mitochondrial membrane potential], in Kidney, Mitochondria (PMID 38373586)
- [ginsenoside Rb1 promotes the reaction [alpha-Chlorohydrin results in increased positive regulation of mitophagy]] which results in increased negative regulation of pyroptosis, in Kidney, Mitochondria (PMID 38373586)
- Chloroquine inhibits the reaction [ginsenoside Rb1 promotes the reaction [alpha-Chlorohydrin results in increased positive regulation of mitophagy]], in Kidney, Mitochondria (PMID 38373586)
- ginsenoside Rb1 promotes the reaction [alpha-Chlorohydrin results in increased positive regulation of mitophagy], in Kidney, Mitochondria (PMID 38373586)
- ginsenoside Rb1 inhibits the reaction [Excitatory Amino Acid Agonists results in increased positive regulation of neuron death], in Cerebral Cortex, Neurons, Cells, Cultured (PMID 19224577)
- [astragaloside A co-treated with ginsenoside Rg1 co-treated with ginsenoside Rb1 co-treated with notoginsenoside R1] results in decreased positive regulation of nitric oxide biosynthetic process, in Brain (PMID 25422538)
- [astragaloside A co-treated with ginsenoside Rg1 co-treated with ginsenoside Rb1 co-treated with notoginsenoside R1] results in decreased positive regulation of oxidative stress-induced neuron death, in Brain (PMID 25422538)
- ginsenoside Rb1 results in decreased positive regulation of oxidative stress-induced neuron death, in Brain (PMID 25422538)
- Chloroquine inhibits the reaction [ginsenoside Rb1 inhibits the reaction [alpha-Chlorohydrin results in increased positive regulation of pyroptosis]], in Kidney (PMID 38373586)
- ginsenoside Rb1 inhibits the reaction [alpha-Chlorohydrin results in increased positive regulation of pyroptosis], in Kidney (PMID 38373586)
- Chloroquine inhibits the reaction [ginsenoside Rb1 inhibits the reaction [alpha-Chlorohydrin results in increased positive regulation of reactive oxygen species biosynthetic process]], in Kidney, Mitochondria (PMID 38373586)
- ginsenoside Rb1 inhibits the reaction [alpha-Chlorohydrin results in increased positive regulation of reactive oxygen species biosynthetic process], in Kidney, Mitochondria (PMID 38373586)
- [astragaloside A co-treated with ginsenoside Rg1 co-treated with ginsenoside Rb1 co-treated with notoginsenoside R1] results in increased positive regulation of superoxide dismutase activity, in Brain (PMID 25422538)
- ginsenoside Rb1 affects reactive oxygen species metabolic process, in Hippocampus, Synaptosomes (PMID 36682417)
- [ginsenoside Rb1 affects reactive oxygen species metabolic process] which results in decreased abundance of Reactive Oxygen Species, in Hippocampus, Synaptosomes (PMID 36682417)
